MNXR105623: Y+LAT2 Utilized transport

Reaction: L-proline (MNXM114) [side 1] + Na(+) (MNXM27) [side 2] + glycine (MNXM29) [side 2] = L-proline (MNXM114) [side 2] + Na(+) (MNXM27) [side 1] + glycine (MNXM29) [side 1]
Mass and charge balanced. Transport between compartments.
Compounds:
- L-proline (MNXM114; chebi:60039), C5H9NO2, charge 0, SMILES O=C([O-])[C@@H]1CCC[NH2+]1
- Na(+) (MNXM27; chebi:29101), Na, charge 1, SMILES [Na+]
- glycine (MNXM29; chebi:57305), C2H5NO2, charge 0, SMILES [NH3+]CC(=O)[O-]

The same reaction in each source database:
- BiGG r1681 (Y+LAT2 Utilized transport): Glycine [cytosol] + Sodium [cytosol] + L-Proline [extracellular] = L-Proline [cytosol] + Glycine [extracellular] + Sodium [extracellular]
- VMH r1681: Sodium [extracellular] + Glycine [extracellular] + L-proline [cytosol] => Sodium [cytosol] + Glycine [cytosol] + L-proline [extracellular]
